Possible Homo sapiens genes, matched automatically to the figure's text: TOLLIP, MYD88, TLR2, TIRAP, IRAK4, TAB2, TRAF6, TLR6, TLR4, TLR5, TLR8, TLR7, IRF7, TLR9, IRF3, TRAF3, TLR3, TBK1

Caption: Arrows indicate the direction of signal transduction. The numbers on the below side represent the position of the TLR signaling pathway genes. This picture is adapted from KEGG database.
Paper: The Evolution and Origin of Animal Toll-Like Receptor Signaling Pathway Revealed by Network-Level Molecular Evolutionary Analyses. Xiaojun Song, et al. PLoS One. 2012;7(12):e51657. PMC3517549, F1
Pathway figure: The Evolution and Origin of Animal Toll-Like Receptor Signaling Pathway Revealed by Network-Level Molecular Evolutionary Analyses.
